TET1 (Homo sapiens): relations recorded in PhosphoSitePlus

TET1 has its phosphorylation controlled by ATM [PMID 36989375]; PRKCE [PMID 36989375].